Pathway figure: Tumor-derived vesicles and induced signaling modulation in various immune cells
Paper: Tumor-derived vesicles in immune modulation: focus on signaling pathways. Fei Yin, et al. Front Immunol. 2025;16(NA). PMC12119490, F2
Text mining of the figure suggests these Homo sapiens genes: CXCR4, ATF4, JUN, DUSP1, TLR2, CXCL12, MALT1, TLR4, STAT3, TAM

Caption: Tumor-derived vesicles and induced signaling modulation in various immune cells. Tumor-derived vesicles play a critical role in modulating immune signaling pathways. These vesicles carry a diverse array of molecules such as DNA, RNA, proteins, and lipids, which interact with various immune cell populations to alter their function and phenotype. Tumor-derived exosomes also exert immunosuppressive effects by interfering with immune responses and cytotoxic functions of immune cells. For instance, tumor cells secrete exosomes enriched with epidermal growth factor receptor (EGFR), which are taken up by macrophages. These EGFR+ exosomes modulate innate immune responses by deregulating interferon regulatory factor 3 (IRF3) through mitogen-activated protein kinase kinase 2 (MEKK2), thereby dampening immunity. Furthermore, tumor-derived microvesicles and exosomes carrying ligands for the NK group 2 member D (NKG2D) receptor downregulate NKG2D expression on DCs, impairing their cytotoxic activity. This suppression of immune effector functions contributes to immune escape and enhances tumor survival within the microenvironment. One of the key mechanisms by which tumor-derived vesicles impact immune function involves their interaction with DCs. Cancer cells release tumor-derived exosomes carrying double-stranded DNA (dsDNA), which are internalized by DCs, leading to their activation and the release of type I IFN. These findings highlight the role of tumor-derived vesicles in shaping DC-mediated immune responses, which can either enhance antitumor immunity or facilitate immune evasion. Another significant aspect of tumor-derived exosomes is their role in the recruitment and expansion of MDSCs, which are key players in tumor-induced immunosuppression. Prostate cancer-derived exosomes have been shown to promote the migration of MDSCs into the tumor microenvironment by upregulating CXCR4 via the TLR2/NF-κB signaling pathway. MDSCs exhibited enhanced migration toward exosome-enriched environments, an effect that was mitigated by the CXCR4-specific inhibitor AMD3100. Analyses further confirmed a marked increase in CXCR4 expression in MDSCs upon exosome stimulation, along with elevated TLR2 and NF-κB activation. Blocking TLR2 with a specific inhibitor (C29) significantly reduced the expression of phosphorylated p65 (p-p65) and CXCR4, reinforcing the notion that TLR2-mediated NF-κB activation is a key driver of MDSC recruitment via the CXCR4-CXCL12 axis. In addition to their effects on innate immune cells, tumor-derived exosomes have been implicated in modulating T lymphocyte function. Prostate cancer-derived exosomes have been shown to integrate with T lymphocytes, leading to the activation of the p38 mitogen-activated protein kinase (MAPK) pathway. Phosphorylated p38 MAPK subsequently triggers endoplasmic reticulum (ER) stress, activating the PERK-eIF2α-ATF4-CHOP signaling axis, which culminates in T cell apoptosis. Interestingly, the dual-specificity phosphatase 1 (DUSP1) was upregulated following p38 MAPK activation, suggesting a potential negative feedback mechanism to regulate MAPK signaling. Pharmacological inhibition of p38 MAPK using SB203580 attenuated ER stress, thereby protecting T lymphocytes from apoptosis. Further investigations into tumor-derived vesicle-mediated immune modulation have uncovered a link between IL-6 and the activation of the JAK2-STAT3 signaling pathway in tumor cells. Specifically, exosomes from TAMs were found to promote the expression of eukaryotic initiation factor 4A3 (EIF4A3) in breast cancer cells through JAK2-STAT3 activation. Gene set enrichment analysis (GSEA) confirmed the significant upregulation of genes associated with the JAK2-STAT3 pathway in breast cancer cells co-cultured with TAM-derived exosomes. Chromatin immunoprecipitation (ChIP) and luciferase reporter assays validated the direct interaction between STAT3 and the EIF4A3 promoter. In the context of neutrophil, gastric cancer-derived exosomes have been shown to prolong neutrophil survival and promote the expression of inflammatory factors, further enhancing gastric cancer cell migration. Gastric cancer-derived exosome -mediated neutrophil activation is primarily driven by the high mobility group box-1 (HMGB1) protein, which interacts with TLR4 to activate the NF-κB pathway. This interaction triggers an autophagic response in neutrophils, reinforcing their pro-tumor activity. Blocking HMGB1/TLR4 interactions, inhibiting the NF-κB pathway, or suppressing autophagy reversed gastric cancer-derived exosome-induced neutrophil activation. These findings suggest that gastric cancer-derived exosomes facilitate a tumor-supportive neutrophil phenotype through HMGB1/TLR4/NF-κB signaling, shedding light on the complex interplay between exosomes and immune cells in shaping the tumor microenvironment
